Relations of Homo sapiens GCSHP3 in Comparative Toxicogenomics Database, through Pathway Commons

GCSHP3 is affected by 17beta-estradiol [PMID 31614463]; Lactic Acid [PMID 30851411]; N,N-diethyl-m-toluamide [PMID 28991164]; cisplatin [PMID 27392435]; fipronil [PMID 28991164]; methylisothiazolinone [PMID 31629900]; sunitinib [PMID 31533062]; triclosan [PMID 30510588].